DIP2A
Type: protein
Organism: Homo sapiens
Identifier: Q14689
Protein name: Disco-interacting protein 2 homolog A

Targets:
DIP2A up-regulates the activity of CTTN by acetylation. PMID 31600191
DIP2A up-regulates the activity of ABL2 by binding. PMID 33622779
DIP2A up-regulates the activity of SOD1 by binding. PMID 33781892
DIP2A up-regulates the activity of SOD2 by binding. PMID 33781892
DIP2A up-regulates the quantity of acetyl-CoA (small molecule) by chemical modification. PMID 30672040